SynGO synapse annotation of PPP1R9A
Organism: Macaca mulatta
Type: Gene Ontology causal activity model
Rationale: Neurabin-1 labelling mainly in spines (Fig2A and C) but also synaptic terminals (Fig 2D and E) and glia processes (Fig2G). This is quantified in Fig3 for both Neurabin-1 and Neurabin-2 (Spinophilin), both proteins are prodominantly present in the spine and also found in glia, while only Neurabin-1 is also found in synaptic terminals, not Neurabin-2 (Spinophilin). Neurobin-1 in the spine is mainly found in the PSD and the area in close proximity of the PSD (fig6 and Fig7).. Experimental description: Macaque monkey : "These experiments were performed on PFC (Walker's area 9) obtained from 9 young adult macaque monkeys" found in materials and methods.
Gene products: PPP1R9A

Annotated activities:
1. activity of PPP1R9A [electron microscopy, immunodetection assay: PMID 15217898]
   occurs in: presynapse (part of neocortex) [PMID 15217898]